A KEGG ortholog group

Functional classification:
  KEGG Orthology (KO) > Brite Hierarchies > Protein families: signaling and cellular processes > Lectins
  Lectins > C-Type lectins > Group 14: Thrombomodulin

Name of this ortholog: C-type lectin domain family 14 member A
KEGG ortholog K17528
Symbol: CLEC14A

Genes in model organisms:
  Homo sapiens (human): CLEC14A
  Mus musculus (house mouse): Clec14a
  Rattus norvegicus (rat): Clec14a

References:
  Rho SS et al. Clec14a is specifically expressed in endothelial cells and mediates cell to cell adhesion. Biochem Biophys Res Commun 404:103-8 (2011) doi:10.1016/j.bbrc.2010.11.075
